Regulon: yqhC regulon
Species: Escherichia coli K-12 MG1655
Database: CoryneRegNet 7
Regulator gene: b3010, DNA-binding transcriptional activator YqhC

Activated targets (2):
Operon starting at b3011
  - yqhD (b3011), NADPH-dependent aldehyde reductase YqhD: site ATTTCTCCAGCACTCTGGAGAAAT and AATAGGCAAGACATTGGCAGAAAT, experimental (RegulonDB)
  - dkgA (b3012), methylglyoxal reductase DkgA: experimental (RegulonDB)
